The Copper Transporter (Ctr) Family (TC 1.A.56)
===============================================

Transporter Classification Database family. Class 1: Channels/Pores; subclass 1.A: α-Type Channels.

Copper (Cu+) transporters of the Ctr (also called the CopT) family are sequence diverse eukaryotic proteins that function by a channel mechanism. Bioinformatic analyses of sequenced Ctr proteins (Dumay et al., 2006) revealed multiple paralogues in single organisms, and these may be either closely or distantly related to each other. Protein phylogeny generally correlates with organismal source and protein size with proteins of each cluster being derived from a specific eukaryotic kingdom and exhibiting characteristic domain arrangements. Some homologues exhibit repeats of the basic 3 TMS unit. Regions of conserved hydrophobicity and amphipathicity suggest functional roles, particularly for putative TMSs 2 and 3 which possess a nearly fully conserved M X3 M motif in putative TMS2. This motif may comprise the transmembrane Cu+ binding site in oligomeric channels that take up Cu+ by a passive, membrane potential-dependent mechanism (Dumay et al., 2006). De Feo et al. (2010) have presented a mechanistic model in which copper transport occurs along the center of the trimer. Abrusci et al. 2021 proposed a tilt and shift mechanism of the helices surrounding the ion binding cavity as the working principle of the reported conformational changes in complete transporters.

Six proteins, one from Arabidopsis thaliana (CopT1, 169 amino acyl residues), one from humans (hCTR1, 190 residues), three from Saccharomyces cerevisiae (Ctr1p, 406 residues; Ctr2p, 189 residues; and Ctr3p, 241 residues) and one from Candida albicans (Ctr1p, 251 residues) have been cloned, sequenced and expressed in mutant S. cerevisiae (Dancis et al., 1994a,b; Marvin et al., 2004). They have multiple homologues in Schizosaccharomyces pombe, C. elegans, and Drosophilia melanogaster. A few of these proteins exhibit 2 or 2 1/2 repeat units of about 124 residues each. A differential subcellular localization of two copper transporters from the COPT family suggests distinct roles in copper homeostasis in the moss, Physcomitrium patens (Rosas-Santiago et al. 2021).

The Ctr6 (148 aa) protein of Schizosaccharomyces pombe is an integral membrane protein, the synthesis of which is induced by copper limitation (Bellemare et al., 2002). It can trimerize and harbors a putative copper-binding M-XC-XM-XM motif in its N-terminus that is essential for function. The physiological function of Ctr6 is to mobilize stored copper from the vacuole to the cytosol (Bellemare et al., 2002). The Ctr1 homologue of S. cerevisiae transports Cu+ and the platinium anticancer drug, cisplatin. A Ctr1 allele defective in copper transport enhanced cellular cisplatin accumulation. N-terminal methionine-rich motifs were reported to be dispensable for copper transport but critical for cisplatin uptake (Sinani et al., 2007). The Ctr1 multimeric complex may thus use distinct mechanisms for copper and cisplatin transport.

The H. sapiens, A. thaliana, S. cerevisiae and T. parva proteins have 3 putative transmembrane α-helical spanners and display N-terminal hydrophilic sequences homologous to the methionine and histidine-rich copper binding domains of various copper binding proteins. Human CTR1 has its N-terminus extracellular and its C-terminus intracellular (Eisses and Kaplan, 2002). It transports copper, which induces internalization and degradation, presumably as a copper protective mechanism. The chemotherapeutic drug, cisplatin (cis-diamminedichloroplatinum [DDP]), stabilizes formation of a homotrimeric complex of human Ctr1 (Guo et al., 2004). It is not clear that all of these proteins are localized to the plasma membrane, but the majority of the evidence implicates them in Cu+ uptake.

The homotrimeric Ctr1 of humans appears to bind Cu+ in the channel, altering transport rates. The hydrophilic N- and C-termini are non-essential for transport but play a role in delivering Cu+ to the transport pathway. A model suggests that a Cu+ binding site, close to the intracellular exit site, undergoes a conformational change that is rate limiting for transport (Eisses and Kaplan, 2005). Complexation with Cu+ induces a change in the secondary structure of the Cys/Trp motif, which results in the peptide embedding in the lipid bilayer (Okada et al. 2018).

Cu+ is taken up via an energy (ATP) independent process, and the trimeric complex probably uses a channel-type mechanism (Nose et al., 2006). For example, human high affinity (~3 μM) Ctr1, a homotrimer, takes up Cu+ across the plasma membrane by an energy-independent mechanism that is stimulated by extracellular acidic pH and high K+ concentrations (Lee et al., 2002). The mouse Ctr1 transporter is essential for copper homeostasis and embryonic development (Andrews, 2001; Kuo et al., 2001; Lee et al., 2001). The Arabidopsis CopT1 protein plays a role in root elongation and pollen development, revealing a role for copper acquisition in these processes (Sancenón et al., 2004).

In S. pombe, two proteins, Ctr4 and Ctr5, together comprise a heteromeric Cu+ uptake transporter. Both proteins exhibit regions of strong sequence similarity with Ctr3 of S. cerevisiae. They exhibit 2 and 3 putative TMSs, respectively, and are coregulated by copper and the Cuf1 transcription factor. They have been shown to physically interact to yield the transporter (Zhou and Thiele, 2001). The fact that Ctr proteins have only 3 TMS per polypeptide chain argues for a channel-type mechanism (Nose et al., 2006).

Distantly related to the proteins described above, two proteins, Ctr1p of Saccharomyces cerevisiae and Ctr1p of Candida albicans were initally characterized as high affinity Cu+ uptake permeases. Ctr1p of S. cerevisiae possesses N-terminal repeats rich in serine and methionine that might be involved in copper binding. This Ctr1p includes a repeated M-XXM motif that occurs 11 times. The shorter C. albicans homologue has an MXM motif that occurs 6 times, and an MXMXM motif that occurs twice. Two or three putative transmembrane α-helical spanners in the S. cerevisiae homologue (residues 153-173 and either 251-271 or 241-261 and 262-281) and a C-terminal region that is O-glycosylated characterize the protein. The C. albicans protein also has these 3 TMSs. Ctr1p of S. cerevisiae is probably present in the membrane as an oligomer. The synthesis of Ctr1p is induced by copper deficiency and repressed by copper excess. The protein transports Cu+, but not Cu2+ or any other metal ion. The N-terminal repeat sequences noted above are found in a number of proteins including putative DNA binding proteins.

Wu et al., 2009 have provided evidence that in response to excess copper, yeast Ctr1-mediated copper transport is rapidly blocked in a C terminus-dependent mechanism associated with direct binding of copper. They suggest that conformational changes in the cytosolic tail of yeast Ctr1 allows copper sensing within this domain and leads to the inhibition of Ctr1-mediated copper transport. This regulatory mechanism may allow yeast cells to maintain homeostatic levels of copper.

Electron crystallography with human Ctr1 revealed the 6 Å resolution structure (Aller and Unger, 2006; De Feo et al., 2007). It is trimeric with 9 TMSs, three per subunit. It has radial symmetry like other ion channels such as K+ and gap junction channels. A region of low density at the center of the trimer suggests that the pore is along the center of the 3-fold axis of the trimer (De Feo et al., 2007).

De Feo et al., 2009 reported an additional structure of the human CTR1 protein, solved by electron crystallography to an in plane resolution of 7 A. Trimeric hCTR1 forms a pore that stretches across the membrane bilayer at the interface between the subunits. The second transmembrane helix is probably the key element lining the pore. How functionally important residues on this helix participate in Cu(I)-coordination during transport was suggested. Aligned with and sealing both ends of the pore, extracellular and intracellular domains appear to provide additional metal binding sites. Consistent with the existence of distinct metal binding sites, hCTR1 stably binds 2 Cu(I)-ions through 3-coordinate Cu-S bonds. In a minireview, Kaplan and Lutsenko (2009) have discussed the molecular mechanisms by which copper enters and exits animal cells.

Yang et al. (2012) determined the 3-d structure and oligomerization of the transmembrane domains (TMDs) of hCtr1 using solution-state NMR spectroscopy. TMS1 forms an α-helical structure from Gly67 to Glu84 and is dimerized by close packing of its C-terminal helix; TMS2 forms an α-helical structure from Leu134 to Thr155 and is self-associated as a trimer by the hydrophobic contact of TMS2 monomers; TMS3 adopts a discontinuous helix structure, known as 'α-helix-coiled segment-α-helix', and is dimerized by the interaction between the N-terminal helices. The motif GxxxG in TMS3 is partially unstructured as a linker between helices. The flexible linker of TMS3 may serve as a gating adapter to mediate a pore on and off switch. The differences in the structure and aggregation of the TMS peptides may be related to their different roles in channel formation and transport function (Yang et al., 2012).

The trimeric hCtr1 transports copper and silver with TMS 2 lining the central pore, and the MXXXM motif in the C-terminal end of TMD2 being important for metal binding and function. A trimer of the isolated hCtr1-TMD2 forms in SDS micelles which binds Ag+ in a stoichiometry of 3:2 for peptide:Ag+ (Dong et al. 2015). The N-terminal, extracellular regions of eukaryotic high affinity copper transport (Ctr) proteins vary in composition of the Cu+ binding amino acids: methionine, histidine, and cysteine. To examine why certain amino acids are exploited over others in Ctrs from different organisms, the relative Cu+ binding affinities and the dependence of binding on pH were examined for 3 peptides of the sequence MG(2)XG(2)MK, where X is either Met, His, or Cys. Cu+ affinity was examined (Rubino et al., 20102011). The relative affinities of the peptides with Cu+ proved to be Cys > His > Met at pH 7.4 but Cys > Met > His at pH 4.5. Ligand geometry and metric parameters were determined with X-ray absorption spectroscopy.

A comprehensive phylogeny and a molecular structure analysis of the Ctr (COPT) family in plants and animals has been presented with an emphasis on the copper transporters in Populus trichocarpa (PtCOPT). Structural analyses of PtCOPTs showed that most have 3 TMSs, with an exception of PtCOPT4 (2 TMSs). Tandem and segmental duplications probably contributed to the expansion and evolution, and promoter analyses showed that the function of PtCOPTs is related to Cu and Fe transport. The genes are expressed at high levels in roots and leaves. Quantitative real-time RT-PCR (qRT-PCR) analysis revealed that the expression of PtCOPT genes were induced not only in limited and excessive Cu, Fe, zinc (Zn) and manganese (Mn) stress, but also in lead (Pb), and cadmium (Cd) stress (Zhang et al. 2015).

The generalized transport reaction catalyzed by proteins of the Ctr family is:

Cu+ (out) → Cu+ (in)